(S)-2-hydroxyglutarate dehydrogenase
EC 1.1.5.13
Class: Oxidoreductases > Acting on the CH-OH group of donors > With a quinone or similar compound as acceptor
Systematic name: (S)-2-hydroxyglutarate:quinone oxidoreductase
Also called: L-2-hydroxyglutarate dehydrogenase; lhgO (gene name); ygaF (gene name)

Reaction
  (S)-2-hydroxyglutarate + a quinone = 2-oxoglutarate + a quinol

Reactions in KEGG
  (S)-2-Hydroxyglutarate + Quinone <=> 2-Oxoglutarate + Hydroquinone (R12217)

Substrates
  (S)-2-hydroxyglutarate; quinone

Products
  2-oxoglutarate; quinol

Pathways
  Lysine degradation (map00310)
  Metabolic pathways (map01100)
  Microbial metabolism in diverse environments (map01120)

Comment
  The enzyme, characterized from the bacterium Escherichia coli, contains an FAD cofactor that is not covalently attached. It is bound to the cytoplasmic membrane and is coupled to the membrane quinone pool.

Orthologs
  (S)-2-hydroxyglutarate dehydrogenase (lhgO, K15736): E. coli lhgD

History
  EC 1.1.5.13 created 2019

References
  Kalliri E et al. Identification of Escherichia coli YgaF as an L-2-hydroxyglutarate oxidase. J Bacteriol 190:3793-8 (2008) PMID:18390652
  Knorr S et al. Widespread bacterial lysine degradation proceeding via glutarate and L-2-hydroxyglutarate. Nat Commun 9:5071 (2018) PMID:30498244
